Pathway figure: Biosynthetic pathways of GSH
Paper: Three-pathway combination for glutathione biosynthesis in Saccharomyces cerevisiae. Liang Tang, et al. Microb Cell Fact. 2015;14:139. PMC4574134, F1

Caption: Biosynthetic pathways of GSH. G pathway, Gsh1 catalyzes the reaction between glutamic acid and cysteine to form γ-GC, which is subsequently conjugated to glycine by Gsh2 to synthesize GSH. F pathway, GshF accounts for Gsh1 and Gsh2 activities and carries out complete synthesis of GSH. P pathway, Pro1 converts glutamate to γ-glutamyl phosphate, which reacts with cysteine to generate γ-GC, and then Gsh2 adds glycine to γ-GC to form GSH
